# SdaR regulon

Organism: Shewanella sediminis HAW-EB3
Source: RegPrecise 3
Regulator type: Transcription factor
Regulation mode: repressor
Size: 2 genes in 1 operons
Method: comparative genomics reconstruction; positions are relative to the first gene's start codon

Regulated operons:
Operon grtP-garK
  Site: TTTTGTGCATACGCACAAAA at -203 (score 6.7)
  grtP (Ssed_2778): D-glycerate transporter, GntP family
  garK (Ssed_2779): Glycerate kinase (EC 2.7.1.31)

Biological process: Glycerate utilization
Effector: Glycerate
Regulator family: SdaR
Regulator locus tag: Ssed_1518
Regulog: SdaR - Shewanellaceae
